A biosynthetic gene cluster
Organism: Nostoc sp. UHCC 0450 (NCBI taxon 2055236)
Biosynthetic class: PKS
Locus: KY767987.1
Annotation: completeness unknown, quality questionable.

Genes, in cluster order
swiC (ATX68124.1; 6099 aa, - strand): malonyl CoA-acyl carrier protein transacylase. predicted role: biosynthetic; domain order PKS_KS(Trans-AT-KS) - PKS_KR - PP-binding - PKS_KS(Trans-AT-KS) - Trans-AT_docking - PKS_KR - ACP - PKS_KS(Trans-AT-KS) - Trans-AT_docking - oMT - ACP - ACP - PKS_KS(Trans-AT-KS) - Trans-AT_docking - PS - PKS_KR - PP-binding - PKS_KS(Trans-AT-KS)
swiD (ATX68125.1; 9161 aa, + strand): malonyl CoA-acyl carrier protein transacylase. predicted role: biosynthetic; domain order Trans-AT_docking - PKS_DH2 - PKS_KR - cMT - ACP - PKS_ER - PKS_KS(Trans-AT-KS) - Trans-AT_docking - PKS_DH2 - PKS_KR - cMT - ACP - PKS_KS(Trans-AT-KS) - Trans-AT_docking - PKS_KR - cMT - PP-binding - PKS_KS(Trans-AT-KS) - Trans-AT_docking - PKS_KR - PP-binding - PKS_KS(Trans-AT-KS) - Trans-AT_docking - PKS_KR - cMT - PKS_PP - PKS_KS(Trans-AT-KS) - Trans-AT_docking
swiE (ATX68126.1; 4462 aa, + strand): malonyl CoA-acyl carrier protein transacylase. predicted role: biosynthetic; domain order PKS_KR - PP-binding - PKS_KS(Trans-AT-KS) - Trans-AT_docking - oMT - ACP - PKS_KS(Trans-AT-KS) - Trans-AT_docking - PKS_KR - ACP - PKS_KS(Trans-AT-KS) - Trans-AT_docking - PKS_KR - PP-binding - PKS_KS(Trans-AT-KS)
swiF (ATX68127.1; 8017 aa, + strand): malonyl CoA-acyl carrier protein transacylase. predicted role: biosynthetic; domain order PKS_DH2 - PP-binding - PKS_KS(Trans-AT-KS) - Trans-AT_docking - PKS_DH2 - PS - PKS_KR - PP-binding - PKS_KS(Trans-AT-KS) - Trans-AT_docking - PKS_KR - ACP - PKS_KS(Trans-AT-KS) - Trans-AT_docking - PKS_DH2 - PKS_KR - cMT - PKS_PP - PKS_KS(Trans-AT-KS) - Trans-AT_docking - PKS_DH2 - PKS_KR - PP-binding - PKS_KS(Trans-AT-KS) - Trans-AT_docking - PP-binding - Thioesterase
swiG (ATX68128.1; 367 aa, + strand): malonyl CoA-acyl carrier protein transacylase. predicted role: biosynthetic; domain order PKS_AT
ATX68129.1 (225 aa, + strand): hypothetical protein
ATX68130.1 (324 aa, + strand): hypothetical protein

References: PMID 29150506

This cluster makes swinholide A (MIBiG BGC0001795).

Compounds
swinholide A: C78H132O20, 1388.9312 Da; SMILES C[C@@H]1O[C@H](C[C@@H](C1)OC)CC[C@@H]([C@H](O)[C@@H]([C@H]2OC(=O)/C=C\C(=C/C[C@@H](C[C@H]3O[C@H](C[C@@H]([C@H]([C@H](C[C@H]([C@@H]([C@H](OC(=O)/C=C\C(=C/C[C@@H](C[C@H]4O[C@H](C[C@@H]([C@H]([C@H](C[C@H]([C@@H]2C)O)O)C)OC)CC=C4)O)\C)[C@H]([C@@H](O)[C@H](CC[C@@H]5O[C@H](C[C@H](C5)OC)C)C)C)C)O)O)C)OC)CC=C3)O)\C)C)C